RHEA:77987: 9-hydroxy-octadecanoate + a triacylglycerol = 9-(acyloxy)-octadecanoate + a 1,3-diacylglycerol

Participants:
- 9-hydroxy-octadecanoate [9-hydroxyoctadecanoate]: CHEBI:136286; formula C18H35O3, charge -1; SMILES CCCCCCCCCC(O)CCCCCCCC(=O)[O-]
- a triacylglycerol [triglyceride]: CHEBI:17855; formula C6H5O6R3, charge 0; SMILES [1*]C(=O)OCC(COC([3*])=O)OC([2*])=O
- 9-(acyloxy)-octadecanoate [9-(acyloxy)-stearate(1−)]: CHEBI:228230; formula C19H34O4R, charge -1; SMILES *C(=O)OC(CCCCCCCCC)CCCCCCCC(=O)[O-]
- a 1,3-diacylglycerol [1,3-diglyceride]: CHEBI:47777; formula C5H6O5R2, charge 0; SMILES [1*]C(=O)OCC(O)COC([2*])=O
Reaction SMILES (left to right): CCCCCCCCCC(O)CCCCCCCC(=O)[O-].[1*]C(=O)OCC(COC([3*])=O)OC([2*])=O>>*C(=O)OC(CCCCCCCCC)CCCCCCCC(=O)[O-].[1*]C(=O)OCC(O)COC([2*])=O
Status: approved, chemically balanced.
General form of 5 reaction(s):
- 1-hexadecanoyl-2,3-di-(9Z)-octadecenoyl-sn-glycerol + 9-hydroxy-octadecanoate = 1-hexadecanoyl-3-(9Z)-octadecenoyl-sn-glycerol + 9-(9Z-octadecenoyloxy)-octadecanoate (RHEA:75035)
- 1,2,3-tri-(9Z-octadecenoyl)-glycerol + 9-hydroxy-octadecanoate = 9-(9Z-octadecenoyloxy)-octadecanoate + 1,3-di-(9Z-octadecenoyl)-glycerol (RHEA:77935)
- 1,2,3-tri-(9Z,12Z)-octadecadienoylglycerol + 9-hydroxy-octadecanoate = 1,3-di-(9Z,12Z)-octadecadienoylglycerol + 9-(9Z,12Z-octadecadienoyloxy)-octadecanoate (RHEA:77939)
- 1,2,3-tri-(9Z)-hexadecenoylglycerol + 9-hydroxy-octadecanoate = 1,3-di-(9Z)-hexadecenoylglycerol + 9-(9Z-hexadecenoyloxy)-octadecanoate (RHEA:77943)
- 1,2,3-tri-(10Z)-heptadecenoylglycerol + 9-hydroxy-octadecanoate = 1,3-di-(10Z-heptadecenoyl)-glycerol + 9-(10Z-heptadecenoyloxy)-octadecanoate (RHEA:77947)

Literature: PMID:35676490
